Relations of Homo sapiens thiomorpholine-3-carboxylic acid zwitterion in HumanCyc, through Pathway Commons
Pathway Commons derived these pairs by rule from the database's reactions. Any PMIDs belong to those reactions, and may not test the pair.

thiomorpholine-3-carboxylic acid zwitterion is used to produce 3,4-dehydrothiomorpholine-3-carboxylate.